RAS/RAF/MEK/ERK signal transduction pathway
MEK inhibitors: a new class of chemotherapeutic agents with ocular toxicity. K E Duncan, et al. Eye (Lond). 2015 Aug;29(8):1003-1012. PMC4541356, F6

The RAS/RAF/MEK/ERK signal transduction pathway. Extracellular signaling ligands bind to receptor tyrosine kinases in the cell membrane. This results in activation of RAS, which in turn activates RAF. RAF phosphorylates and activates MEK. MEK phosphorylates and activates ERK. Once activated, ERK translocates to the nucleus where it binds to transcription factors to stimulate cell growth and proliferation. Mutations resulting in abnormal activation of this pathway may contribute to many human cancers.

Candidate Homo sapiens genes, from OCR of the figure and alias matching: MAP2K1, MAP2K2, BRAF, MAPK1, ARAF, TXN, NRAS, KRAS, RAF1, MAPK3, HRAS
